Glycan: (GlcA)1 (GlcNAc)1 (S)1
KEGG glycan G09660

## Properties
* Mass: 477.4
* Composition: (GlcA)1 (GlcNAc)1 (S)1

## Pathways
* Glycosaminoglycan degradation (map00531)
* Metabolic pathways (map01100)

## Modules
* Heparan sulfate degradation (M00078)

## Cross-references
* CCSD
* GlyTouCan: G04652PB
* JCGGDB: JCGG-STR014865
